EC 4.2.1.31, maleate hydratase (SABIO-RK enzyme)
Other names: (R)-malate hydro-lyase (maleate-forming); D-malate hydro-lyase; malease; (R)-malate hydro-lyase
Class: Lyases > Carbon-oxygen lyases > Hydro-lyases

Reactions measured:
- D-Malate <-> H2O + Maleate